MNXR201853: reaction in the MetaNetX namespace

Reaction: adenosine 3',5'-bisphosphate [side 1] + FAD [side 2] = adenosine 3',5'-bisphosphate [side 2] + FAD [side 1]
Mass and charge balanced. Transport between compartments.
Compounds:
- adenosine 3',5'-bisphosphate (MNXM1103458; chebi:58343), C10H11N5O10P2, charge -4, SMILES NC1=NC=NC2=C1N=CN2[C@@H]1O[C@H](COP(=O)([O-])[O-])[C@@H](OP(=O)([O-])[O-])[C@H]1O
- FAD (MNXM1364149; chebi:57692), C27H33N9O15P2, charge 0, SMILES CC1=CC2=C(C=C1C)N(C[C@H](O)[C@H](O)[C@H](O)COP(=O)(O)OP(=O)(O)OC[C@H]1O[C@@H](N3C=NC4=C3N=CN=C4N)[C@H](O)[C@@H]1O)C1=NC(=O)NC(=O)C1=N2

The same reaction in each source database:
- Rhea 73147: FAD(in) + adenosine 3',5'-bisphosphate(out) = FAD(out) + adenosine 3',5'-bisphosphate(in)
